Tropane alkaloid biosynthesis in Atropa belladonna (Belladonna) (Deadly nightshade)

Class: Alkaloid biosynthesis

Member: Littorine mutase/monooxygenase, gene CYP80F1, UniProt A0A024CI64, EC 1.14.14.195
  (R)-littorine + reduced [NADPH--hemoprotein reductase] + O2 => hyoscyamine aldehyde + oxidized [NADPH--hemoprotein reductase] + 2 H2O + H(+) [RHEA:85415]
  (R)-littorine + reduced [NADPH--hemoprotein reductase] + O2 => (2R,3R)-3-hydroxylittorine + oxidized [NADPH--hemoprotein reductase] + H2O + H(+) [RHEA:85419]
  Cofactors: heme
  Location: Membrane; Single-pass membrane protein. Endoplasmic reticulum
  Function: Cytochrome P450 monooxygenase involved in the biosynthesis of tropane alkaloids natural products (By similarity). Catalyzes the oxidation of (R)-littorine with rearrangement to form hyoscyamine aldehyde, a putative precursor to hyoscyamine by an alcohol dehydrogenase, and without rearrangement to form 3'-hydroxylittorine (By similarity).
  Evidence for the pathway: by similarity
Member: Tropinone synthase, gene CYP82M3, UniProt A0A3G4RHY7, EC 1.14.14.194
  (S)-4-(1-methylpyrrolidin-2-yl)-3-oxobutanoate + reduced [NADPH--hemoprotein reductase] + O2 => (+)-ecgonone + oxidized [NADPH--hemoprotein reductase] + 2 H2O + H(+) [RHEA:85255] PMID:30538251, PMID:37068250
  Cofactors: heme
  Location: Membrane; Single-pass membrane protein. Endoplasmic reticulum
  Function: Cytochrome P450 monooxygenase involved in the biosynthesis of tropane (e.g. tropine, hyoscyamine, littorine and scopolamine) alkaloids natural products, acting as toxic repellents against herbivorous predators and exhibiting antispasmodic, stimulant, anticholinergic and psychoactive effects in medical use (PubMed:30538251, PubMed:37068250). Catalyzes the formation of (+)-ecgonone from (S)-4-(1-methylpyrrolidin-2-yl)-3-oxobutanoate; (+)-ecgonone is spontanously converted to tropinone in Solanaceae (PubMed:30538251, PubMed:37068250).
  Evidence for the pathway: experimental (PMID:30538251, PMID:37068250)
Member: Littorine synthase, gene LS, UniProt A0A3B6XRA5, EC 2.4.1.400
  (R)-3-phenyllactyl-beta-D-glucose + tropine => (R)-littorine + D-glucose [RHEA:85411] PMID:31705812
  Location: Secreted
  Evidence for the pathway: experimental (PMID:31705812)
Member: 3-oxoglutarate synthase, gene OGAS, UniProt A0A3G4RHW3, EC 2.3.1.333
  2 malonyl-CoA + H2O => 3-oxoglutarate + CO2 + 2 CoA [RHEA:85355] PMID:30538251, PMID:31492848
  Evidence for the pathway: experimental (PMID:30538251, PMID:31492848)
Member: Putrescine N-methyltransferase 1, gene PMT1, UniProt Q9S7W8, EC 2.1.1.53
  putrescine + S-adenosyl-L-methionine => N-methylputrescine + S-adenosyl-L-homocysteine + H(+) [RHEA:15037]
  Function: Methyltransferase involved in early steps of the biosynthesis of tropane (e.g. cocaine) alkaloids natural products, acting as toxic repellents against herbivorous predators and exhibiting antispasmodic, stimulant, anticholinergic and psychoactive effects in medical use (By similarity). Mediates the conversion of putrescine to N-methylputrescine (By similarity).
  Evidence for the pathway: by similarity
Member: Putrescine N-methyltransferase 2, gene PMT2, UniProt Q9XJ42, EC 2.1.1.53
  putrescine + S-adenosyl-L-methionine => N-methylputrescine + S-adenosyl-L-homocysteine + H(+) [RHEA:15037]
  Evidence for the pathway: by similarity
Member: Tropinone reductase I, gene TRI, UniProt J7FVS9, EC 1.1.1.206
  tropinone + NADPH + H(+) => tropine + NADP(+) [RHEA:18357]
  Evidence for the pathway: by similarity
